UTP(4-) (Homo sapiens): relations recorded in Recon X
Pathway Commons derived these pairs by rule from the database's reactions. Any PMIDs belong to those reactions, and may not test the pair.

UTP(4-) is produced from 2'-deoxycytosine 5'-monophosphate(2-) [PMID 9342341, 10387103, 12535661]; CDP(3-) [PMID 1851158, 9488696, 10462544, 10799505, 11277919, 11912132 and 3 more]; UDP(3-) [PMID 1009117, 1851158, 7154942, 9099850, 9342341, 9488696 and 10 more]; UDP-D-galactose(2-) [PMID 1427861]; UDP-D-glucose(2-) [PMID 9119383]; dCDP(3-) [PMID 1851158, 9488696, 10462544, 10799505, 11277919, 11912132 and 3 more]; dUTP [PMID 6121703, 6997299, 8074691, 8483833]; phosphoenolpyruvate [PMID 1009117, 7154942]; sedoheptulose 1,7-bisphosphate(4-) [PMID 11945275]; thioredoxin disulfide [PMID 6121703, 6997299, 8074691, 8483833].
UTP(4-) is used to produce 2'-deoxycytosine 5'-monophosphate(2-) [PMID 9342341, 10387103, 12535661]; ATP(4-) [PMID 1851158, 9099850, 9488696, 10799505, 11277919, 12972261 and 2 more]; CDP(3-) [PMID 1851158, 8995405, 9364474, 9488696, 9556635, 10462544 and 14 more]; CTP(4-) [PMID 10899599, 16179339, 16820675]; L-glutamate(1-) [PMID 10899599, 16179339, 16820675]; UDP(3-) [PMID 1851158, 4276999, 8995405, 9099850, 9342341, 9364474 and 22 more]; UDP-D-galactose(2-) [PMID 1427861]; UDP-D-glucose(2-) [PMID 5348606, 5427280, 8631325, 9119383]; UDP-N-acetyl-D-galactosamine(2-); UDP-N-acetyl-alpha-D-glucosamine(2-) [PMID 9603950, 11707391]; dCDP(3-) [PMID 1851158, 9488696, 10462544, 10799505, 11277919, 11912132 and 3 more]; dUTP [PMID 6121703, 6997299, 8074691, 8483833]; keto-D-fructose 1,6-bisphosphate [PMID 4276999, 11945275]; sedoheptulose 1,7-bisphosphate(4-) [PMID 11945275]; thioredoxin disulfide [PMID 6121703, 6997299, 8074691, 8483833]; uridine 5'-monophosphate(2-) [PMID 15652174, 16752921, 17095758].
UTP(4-) reacts with 2'-deoxycytidine [PMID 9342341, 10387103, 12535661]; 2'-deoxycytosine 5'-monophosphate(2-) [PMID 10462544, 11912132]; 2-acetamido-2-deoxy-D-glucopyranose 1-phosphate [PMID 9603950]; ADP [PMID 9099850]; D-fructose 6-phosphate(2-) [PMID 4276999, 11945275]; L-glutamine; N-acetyl-D-galactosamine 1-phosphate; alpha-D-galactose 1-phosphate(2-) [PMID 1427861]; alpha-D-glucose 1-phosphate(2-) [PMID 9119383]; ammonium; cytidine 5'-monophosphate(2-) [PMID 10462544, 11912132]; sedoheptulose 7-phosphate(2-) [PMID 11945275]; thioredoxin dithiol [PMID 6121703, 6997299, 8074691, 8483833]; uridine 5'-monophosphate(2-) [PMID 10462544, 11912132].